Nucleotide Salvage Pathway in Escherichia coli B str. REL606
Subsystem of iECB_1328, a genome-scale metabolic model of Escherichia coli B str. REL606. It holds 140 reactions and 77 genes.

1. 2',3'-cyclic-nucleotide phosphodiesterase (UMP) (periplasm) (23PDE2pp), EC 3.1.4.16
   2',3'-Cyclic UMP + H2O => 3 UMP + H+  (periplasm)
   Genes: cpdB [ECB_04085]

2. 3'-nucleotidase (UMP) (periplasm) (3NTD2pp), EC 3.1.3.6
   3 UMP + H2O => Phosphate + Uridine  (periplasm)
   Genes: cpdB [ECB_04085]

3. 2',3'-cyclic-nucleotide phosphodiesterase (CMP) (periplasm) (23PDE4pp), EC 3.1.4.16
   2',3'-Cyclic CMP + H2O => 3 CMP + H+  (periplasm)
   Genes: cpdB [ECB_04085]

4. 3'-nucleotidase (CMP) (periplasm) (3NTD4pp), EC 3.1.3.6
   3 CMP + H2O => Cytidine + Phosphate  (periplasm)
   Genes: cpdB [ECB_04085]

5. 2',3'-cyclic-nucleotide phosphodiesterase (AMP) (periplasm) (23PDE7pp), EC 3.1.4.16
   2',3'-Cyclic AMP + H2O => 3 AMP + H+  (periplasm)
   Genes: cpdB [ECB_04085]

6. 3'-nucleotidase (AMP) (periplasm) (3NTD7pp), EC 3.1.3.6
   3 AMP + H2O => Adenosine + Phosphate  (periplasm)
   Genes: cpdB [ECB_04085]

7. 2',3'-cyclic-nucleotide phosphodiesterase (GMP) (periplasm) (23PDE9pp), EC 3.1.4.16
   2',3'-Cyclic GMP + H2O => Guanosine 3 phosphate + H+  (periplasm)
   Genes: cpdB [ECB_04085]

8. 3'-nucleotidase (GMP) (periplasm) (3NTD9pp), EC 3.1.3.6
   Guanosine 3 phosphate + H2O => Guanosine + Phosphate  (periplasm)
   Genes: cpdB [ECB_04085]

9. Adenylate kinase (ADK1), EC 2.7.4.3
   AMP + ATP <=> 2 ADP  (cytosol)
   Genes: adk [ECB_00425]

10. Adentylate kinase (GTP) (ADK3), EC 2.7.4.10, 2.7.4.4
   AMP + GTP <=> ADP + GDP  (cytosol)
   Genes: adk [ECB_00425]

11. Adenylate cyclase (ADNCYC), EC 4.6.1.1
   ATP => CAMP + Diphosphate  (cytosol)
   Genes: cyaA [ECB_03681]

12. 3',5'-cyclic-nucleotide phosphodiesterase (PDE1), EC 3.1.4.53, 3.1.4.17
   CAMP + H2O => AMP + H+  (cytosol)
   Genes: dos [ECB_01447]

13. ADPribose diphosphatase (ADPRDP), EC 3.6.1.13
   ADPribose + H2O => AMP + 2 H+ + Alpha-D-Ribose 5-phosphate  (cytosol)
   Genes: yrfE [ECB_03249] or yqiE [ECB_02906]

14. Ap4A synthetase (AP4AS), EC 2.7.7
   2 ATP + H+ => P1,P4-Bis(5'-adenosyl) tetraphosphate + Diphosphate  (cytosol)
   Genes: lysS [ECB_02722]

15. Ap4A hydrolase (AP4AH), EC 3.6.1.41
   P1,P4-Bis(5'-adenosyl) tetraphosphate + H2O => 2 ADP + 2 H+  (cytosol)
   Genes: apaH [ECB_00053]

16. Ap5A hydrolase (AP5AH), EC 3.6.1.61
   P1,P5-Bis(5'-adenosyl) pentaphosphate + H2O => ADP + ATP + 2 H+  (cytosol)
   Genes: apaH [ECB_00053]

17. AMP nucleosidase (AMPN), EC 3.2.2.4
   AMP + H2O => Adenine + Alpha-D-Ribose 5-phosphate  (cytosol)
   Genes: amn [ECB_01894]

18. Adenine deaminase (ADD), EC 3.5.4.2
   Adenine + H2O + H+ => Hypoxanthine + Ammonium  (cytosol)
   Genes: ade [ECB_03549]

19. Hypoxanthine phosphoribosyltransferase (Hypoxanthine) (HXPRT), EC 2.4.2.8
   Hypoxanthine + 5-Phospho-alpha-D-ribose 1-diphosphate => IMP + Diphosphate  (cytosol)
   Genes: gpt [ECB_00233] or hpt [ECB_00124]

20. 5'-nucleotidase (IMP) (NTD11), EC 3.1.3.5, 3.1.3.99
   H2O + IMP => Inosine + Phosphate  (cytosol)
   Genes: surE [ECB_02594]

21. Inosine hydrolase (INSH), EC 3.2.2.8, 3.2.2.2, 3.2.2.1
   H2O + Inosine => Hypoxanthine + D-Ribose  (cytosol)
   Genes: rihC [ECB_00034]

22. Hypoxanthine dehydrogenase (HXAND), EC 1.17.1.4
   H2O + Hypoxanthine + Nicotinamide adenine dinucleotide => H+ + Nicotinamide adenine dinucleotide - reduced + Xanthine  (cytosol)
   Genes: xdhA [ECB_02699] and xdhB [ECB_02700] and xdhC [ECB_02701]

23. Purine-nucleoside phosphorylase (Xanthosine) (PUNP7), EC 2.4.2.1, 2.4.2.-
   Phosphate + Xanthosine <=> Alpha-D-Ribose 1-phosphate + Xanthine  (cytosol)
   Genes: xapA

24. Purine-nucleoside phosphorylase (Adenosine) (PUNP1), EC 2.4.2.1
   Adenosine + Phosphate <=> Adenine + Alpha-D-Ribose 1-phosphate  (cytosol)
   Genes: deoD [ECB_04260]

25. Adenine phosphoribosyltransferase (ADPT), EC 2.4.2.8, 2.4.2.7
   Adenine + 5-Phospho-alpha-D-ribose 1-diphosphate => AMP + Diphosphate  (cytosol)
   Genes: apt [ECB_00420]

26. Purine-nucleoside phosphorylase (Deoxyadenosine) (PUNP2), EC 2.4.2.1
   Deoxyadenosine + Phosphate <=> 2-Deoxy-D-ribose 1-phosphate + Adenine  (cytosol)
   Genes: deoD [ECB_04260]

27. Deoxyuridine phosphorylase (DURIPP), EC 2.4.2.3, 2.4.2.1, 2.4.2.4, 2.4.2.2
   Deoxyuridine + Phosphate <=> 2-Deoxy-D-ribose 1-phosphate + Uracil  (cytosol)
   Genes: deoA [ECB_04258] or deoD [ECB_04260]

28. Purine-nucleoside phosphorylase (Deoxyguanosine) (PUNP4), EC 2.4.2.1, 2.4.2.4
   Deoxyguanosine + Phosphate <=> 2-Deoxy-D-ribose 1-phosphate + Guanine  (cytosol)
   Genes: deoD [ECB_04260]

29. Purine-nucleoside phosphorylase (Deoxyinosine) (PUNP6), EC 2.4.2.1, 2.4.2.4
   Deoxyinosine + Phosphate <=> 2-Deoxy-D-ribose 1-phosphate + Hypoxanthine  (cytosol)
   Genes: deoD [ECB_04260]

30. Thymidine phosphorylase (TMDPP), EC 2.4.2.4, 2.4.2.2
   Phosphate + Thymidine <=> 2-Deoxy-D-ribose 1-phosphate + Thymine  (cytosol)
   Genes: deoA [ECB_04258]

31. Purine-nucleoside phosphorylase (Inosine) (PUNP5), EC 2.4.2.15, 2.4.2.1
   Inosine + Phosphate <=> Hypoxanthine + Alpha-D-Ribose 1-phosphate  (cytosol)
   Genes: deoD [ECB_04260]

32. Purine-nucleoside phosphorylase (Guanosine) (PUNP3), EC 2.4.2.15, 2.4.2.1
   Guanosine + Phosphate <=> Guanine + Alpha-D-Ribose 1-phosphate  (cytosol)
   Genes: deoD [ECB_04260]

33. Guanine deaminase (GUAD), EC 3.5.4.3
   Guanine + H2O + H+ => Ammonium + Xanthine  (cytosol)
   Genes: guaD [ECB_02716]

34. Xanthine dehydrogenase (XAND), EC 1.17.1.4
   H2O + Nicotinamide adenine dinucleotide + Xanthine => H+ + Nicotinamide adenine dinucleotide - reduced + Urate  (cytosol)
   Genes: xdhA [ECB_02699] and xdhB [ECB_02700] and xdhC [ECB_02701]

35. Xanthine phosphoribosyltransferase (XPPT), EC 2.4.2.8, 2.4.2.22
   5-Phospho-alpha-D-ribose 1-diphosphate + Xanthine => Diphosphate + Xanthosine 5'-phosphate  (cytosol)
   Genes: gpt [ECB_00233]

36. 5'-nucleotidase (XMP) (NTD10), EC 3.1.3.5
   H2O + Xanthosine 5'-phosphate => Phosphate + Xanthosine  (cytosol)
   Genes: surE [ECB_02594]

37. Xanthosine hydrolase (XTSNH), EC 3.2.2.1
   H2O + Xanthosine => D-Ribose + Xanthine  (cytosol)
   Genes: rihC [ECB_00034]

38. Guanine phosphoribosyltransferase (GUAPRT), EC 2.4.2.8, 2.4.2.7, 2.4.2.22
   Guanine + 5-Phospho-alpha-D-ribose 1-diphosphate => GMP + Diphosphate  (cytosol)
   Genes: gpt [ECB_00233] or hpt [ECB_00124]

39. Guanylate kinase (GMP:ATP) (GK1), EC 2.7.4.8
   ATP + GMP <=> ADP + GDP  (cytosol)
   Genes: gmk [ECB_03505]

40. 5'-nucleotidase (GMP) (NTD9), EC 3.1.3.5
   GMP + H2O => Guanosine + Phosphate  (cytosol)
   Genes: surE [ECB_02594]

41. Guanosine kinase (GSNK), EC 2.7.1.73
   ATP + Guanosine => ADP + GMP + H+  (cytosol)
   Genes: gsk [ECB_00428]

42. Pyrimidine-nucleoside phosphorylase (uracil) (PYNP2r), EC 2.4.2.3, 2.4.2.2
   Phosphate + Uridine <=> Alpha-D-Ribose 1-phosphate + Uracil  (cytosol)
   Genes: udp [ECB_03718]

43. Dihydrouracil dehydrogenase (NAD) (DURADx), EC 1.3.1.1
   5,6-dihydrouracil + Nicotinamide adenine dinucleotide <=> H+ + Nicotinamide adenine dinucleotide - reduced + Uracil  (cytosol)
   Genes: yeiA [ECB_02076] and yeiT [ECB_02075]

44. Pyrimidine oxygenase (PYROX)
   H+ + Nicotinamide adenine dinucleotide - reduced + O2 + Uracil => Nicotinamide adenine dinucleotide + Ureidoacrylate peracid  (cytosol)
   Genes: ycdM [ECB_01015] and ycdH [ECB_01010]

45. Peroxyureidoacrylate hydrolase (URACPAH), EC 3.5.1.110
   H2O + Ureidoacrylate peracid => Carbamate + H+ + Peroxyaminoacrylate  (cytosol)
   Genes: ycdL [ECB_01014]

46. Carbamate deaminase (CBMD), EC 4.2.1.104, 3.5.1.110
   Carbamate + 2 H+ => CO2 + Ammonium  (cytosol)
   Genes: none (spontaneous)

47. Peroxyaminoacrylate reductase (POAACR)
   Nicotinamide adenine dinucleotide - reduced + Peroxyaminoacrylate => 3-Aminoacrylate + H2O + Nicotinamide adenine dinucleotide  (cytosol)
   Genes: ycdK [ECB_01013]

48. 3-aminoacrylate hydrolase (3AMACHYD), EC 3.5.1.-
   3-Aminoacrylate + H2O + H+ => Malonate semialdehyde + Ammonium  (cytosol)
   Genes: ycdJ [ECB_01012]

49. Malonic semialdehyde reductase (MSAR), EC 1.1.1.298, 1.1.1.-
   H+ + Malonate semialdehyde + Nicotinamide adenine dinucleotide phosphate - reduced => 3-Hydroxypropanoate + Nicotinamide adenine dinucleotide phosphate  (cytosol)
   Genes: ycdI [ECB_01011] or ydfG [ECB_01498]

50. Uracil phosphoribosyltransferase (UPPRT), EC 2.4.2.9
   5-Phospho-alpha-D-ribose 1-diphosphate + Uracil => Diphosphate + UMP  (cytosol)
   Genes: upp [ECB_02390]

51. 5'-nucleotidase (UMP) (NTD2), EC 3.1.3.5
   H2O + UMP => Phosphate + Uridine  (cytosol)
   Genes: surE [ECB_02594] or yjjG [ECB_04249]

52. Uridine kinase (GTP:Uridine) (URIK2), EC 2.7.1.48
   GTP + Uridine => GDP + H+ + UMP  (cytosol)
   Genes: udk [ECB_01972]

53. UMP kinase (UMPK), EC 2.7.4.4, 2.7.4.22, 2.7.4.14
   ATP + UMP <=> ADP + UDP  (cytosol)
   Genes: cmk [ECB_00914] or pyrH [ECB_00169]

54. Insosine kinase (INSK), EC 2.7.1.73
   ATP + Inosine => ADP + H+ + IMP  (cytosol)
   Genes: gsk [ECB_00428]

55. ATP amine hydrolysis (spontaneous) (ATPHs), EC 3.5.4.17, 3.5.4.18
   ATP + H2O + H+ => ITP + Ammonium  (cytosol)
   Genes: none (spontaneous)

56. Adentylate kinase (ITP) (ADK4)
   AMP + ITP <=> ADP + IDP  (cytosol)
   Genes: adk [ECB_00425]

57. Nucleoside-triphosphatase (ITP) (NTP10), EC 3.6.1.5
   H2O + ITP => H+ + IDP + Phosphate  (cytosol)
   Genes: yjeQ [ECB_04031] or yjjX [ECB_04270]

58. Nucleoside triphosphate pyrophosphorylase (itp) (NTPP9), EC 3.6.1.8, 3.6.1.-, 3.6.1.9
   H2O + ITP => H+ + IMP + Diphosphate  (cytosol)
   Genes: yggV [ECB_02784]

59. CMP nucleosidase (CMPN), EC 3.2.2.10
   CMP + H2O => Cytosine + Alpha-D-Ribose 5-phosphate  (cytosol)

60. Cytosine deaminase (CSND), EC 3.5.4.1
   Cytosine + H2O + H+ => Ammonium + Uracil  (cytosol)
   Genes: codA [ECB_00291]

61. Cytidylate kinase (CMP) (CYTK1), EC 2.7.4.25, 2.7.4.14
   ATP + CMP <=> ADP + CDP  (cytosol)
   Genes: cmk [ECB_00914]

62. Nucleoside-diphosphate kinase (ATP:CDP) (NDPK3), EC 2.7.4.6
   ATP + CDP <=> ADP + CTP  (cytosol)
   Genes: ndk [ECB_02410] or adk [ECB_00425]

63. Nucleoside-triphosphatase (CTP) (NTP5), EC 3.6.1.5, 3.6.1.15
   CTP + H2O => CDP + H+ + Phosphate  (cytosol)
   Genes: yjeQ [ECB_04031]

64. Ribonucleoside-diphosphate reductase (CDP) (RNDR3), EC 1.17.4.1
   CDP + Reduced thioredoxin => DCDP + H2O + Oxidized thioredoxin  (cytosol)
   Genes: ((nrdA [ECB_02160] and nrdB [ECB_02161]) and trxA [ECB_03659]) or ((nrdA [ECB_02160] and nrdB [ECB_02161]) and trxC [ECB_02476])

65. Cytidylate kinase (dCMP) (CYTK2), EC 2.7.4.13, 2.7.4.14, 2.7.4.25
   ATP + DCMP <=> ADP + DCDP  (cytosol)
   Genes: cmk [ECB_00914]

66. Nucleoside-diphosphate kinase (ATP:dCDP) (NDPK7), EC 2.7.4.6
   ATP + DCDP <=> ADP + DCTP  (cytosol)
   Genes: adk [ECB_00425] or ndk [ECB_02410]

67. DCTP deaminase (DCTPD), EC 3.5.4.13
   DCTP + H2O + H+ => DUTP + Ammonium  (cytosol)
   Genes: dcd [ECB_01971]

68. DUTP diphosphatase (DUTPDP), EC 3.6.1.-, 3.6.1.23, 3.6.1.9
   DUTP + H2O => DUMP + H+ + Diphosphate  (cytosol)
   Genes: dut [ECB_03497] or yfaO [ECB_02177]

69. 5'-nucleotidase (dUMP) (NTD1), EC 3.1.3.5, 3.1.3.89
   DUMP + H2O => Deoxyuridine + Phosphate  (cytosol)
   Genes: yfbR [ECB_02216] or surE [ECB_02594] or yjjG [ECB_04249]

70. Deoxyuridine kinase (ATP:Deoxyuridine) (DURIK1), EC 2.7.1.145, 2.7.1.21
   ATP + Deoxyuridine => ADP + DUMP + H+  (cytosol)
   Genes: tdk [ECB_01214]

71. Thymidylate synthase (TMDS), EC 2.1.1.45
   DUMP + 5,10-Methylenetetrahydrofolate => 7,8-Dihydrofolate + DTMP  (cytosol)
   Genes: thyA [ECB_02675]

72. DTMP kinase (DTMPK), EC 2.7.4.13, 2.7.4.12, 2.7.4.9
   ATP + DTMP <=> ADP + DTDP  (cytosol)
   Genes: tmk [ECB_01094]

73. Nucleoside-diphosphate kinase (ATP:dTDP) (NDPK4), EC 2.7.4.6
   ATP + DTDP <=> ADP + DTTP  (cytosol)
   Genes: adk [ECB_00425] or ndk [ECB_02410]

74. Nucleoside triphosphate pyrophosphorylase (dttp) (NTPP7), EC 3.6.1.19, 3.6.1.9
   DTTP + H2O => DTMP + H+ + Diphosphate  (cytosol)
   Genes: mazG [ECB_02626] or yfaO [ECB_02177]

75. 5'-nucleotidase (dTMP) (NTD5), EC 3.1.3.35, 3.1.3.89, 3.1.3.5
   DTMP + H2O => Phosphate + Thymidine  (cytosol)
   Genes: yfbR [ECB_02216] or surE [ECB_02594] or yjjG [ECB_04249]

76. Thymidine kinase (ATP:thymidine) (TMDK1), EC 2.7.1.145, 2.7.1.21
   ATP + Thymidine => ADP + DTMP + H+  (cytosol)
   Genes: tdk [ECB_01214]

77. Uridylate kinase (dUMP) (URIDK2r), EC 2.7.4.13, 2.7.4.4, 2.7.4.9
   ATP + DUMP <=> ADP + DUDP  (cytosol)
   Genes: pyrH [ECB_00169]

78. Nucleoside-diphosphate kinase (ATP:dUDP) (NDPK6), EC 2.7.4.6
   ATP + DUDP <=> ADP + DUTP  (cytosol)
   Genes: ndk [ECB_02410] or adk [ECB_00425]

79. Nucleoside triphosphate pyrophosphorylase (dctp) (NTPP3), EC 3.6.1.9, 3.6.1.12, 3.6.1.65
   DCTP + H2O => DCMP + H+ + Diphosphate  (cytosol)
   Genes: mazG [ECB_02626] or yfaO [ECB_02177] or nudG [ECB_01728]

80. 5'-nucleotidase (dCMP) (NTD3), EC 3.1.3.5, 3.1.3.89
   DCMP + H2O => Deoxycytidine + Phosphate  (cytosol)
   Genes: surE [ECB_02594] or yfbR [ECB_02216]

81. Deoxycytidine deaminase (DCYTD), EC 3.5.4.5
   Deoxycytidine + H2O + H+ => Deoxyuridine + Ammonium  (cytosol)
   Genes: cdd [ECB_02072]

82. Ribonucleoside-diphosphate reductase (CDP) (glutaredoxin) (RNDR3b)
   CDP + Glutaredoxin (reduced) => DCDP + Glutaredoxin (oxidized) + H2O  (cytosol)
   Genes: (grxA [ECB_00854] and (nrdE [ECB_02531] and nrdF [ECB_02532])) or (grxC [ECB_03468] and (nrdE [ECB_02531] and nrdF [ECB_02532])) or (ydhD [ECB_01624] and (nrdE [ECB_02531] and nrdF [ECB_02532])) or (grxB [ECB_01060] and (nrdE [ECB_02531] and nrdF [ECB_02532]))

83. Nucleoside triphosphate pyrophosphorylase (ctp) (NTPP4), EC 3.6.1.8, 3.6.1.9, 3.6.1.65
   CTP + H2O => CMP + H+ + Diphosphate  (cytosol)
   Genes: nudG [ECB_01728] or mazG [ECB_02626]

84. Ribonucleoside-triphosphate reductase (CTP) (flavodoxin) (RNTR3c2)
   CTP + 2 Flavodoxin reduced + 2 H+ => DCTP + 2 Flavodoxin semi oxidized + H2O  (cytosol)
   Genes: (fldA [ECB_00641] and fpr [ECB_03809] and nrdD [ECB_04106] and nrdG [ECB_04105]) or (fldB [ECB_02727] and fpr [ECB_03809] and nrdD [ECB_04106] and nrdG [ECB_04105]) or (fldA [ECB_00641] and nrdD [ECB_04106]) or (fldB [ECB_02727] and nrdD [ECB_04106])

85. Gp4G hydrolase (GP4GH)
   P1,P4-Bis(5'-guanosyl) tetraphosphate + H2O => 2 GDP + 2 H+  (cytosol)
   Genes: apaH [ECB_00053]

86. GTP amine hydrolysis (spontaneous) (GTPHs)
   GTP + H2O + H+ => Ammonium + XTP  (cytosol)
   Genes: none (spontaneous)

87. Nucleoside-triphosphatase (XTP) (NTP12), EC 3.6.1
   H2O + XTP => H+ + Phosphate + XDP  (cytosol)
   Genes: yjjX [ECB_04270]

88. Nucleoside triphosphate pyrophosphorylase (xtp) (NTPP11), EC 3.6.1.66, 3.6.1.-
   H2O + XTP => H+ + Diphosphate + Xanthosine 5'-phosphate  (cytosol)
   Genes: yggV [ECB_02784]

89. Guanylate cyclase (GUACYC), EC 4.6.1.2, 4.6.1.1
   GTP => 3',5'-Cyclic GMP + Diphosphate  (cytosol)

90. 3',5'-cyclic-nucleotide phosphodiesterase (PDE4), EC 3.1.4.35, 3.1.4.17
   3',5'-Cyclic GMP + H2O => GMP + H+  (cytosol)
   Genes: dos [ECB_01447]

91. Nucleoside-diphosphate kinase (ATP:GDP) (NDPK1), EC 2.7.4.6
   ATP + GDP <=> ADP + GTP  (cytosol)
   Genes: adk [ECB_00425] or ndk [ECB_02410]

92. Nucleoside-diphosphate kinase (ATP:UDP) (NDPK2), EC 2.7.4.6
   ATP + UDP <=> ADP + UTP  (cytosol)
   Genes: adk [ECB_00425] or ndk [ECB_02410]

93. Nucleoside triphosphate pyrophosphorylase (utp) (NTPP8), EC 3.6.1.8, 3.6.1.9
   H2O + UTP => H+ + Diphosphate + UMP  (cytosol)
   Genes: mazG [ECB_02626]

94. Ribonucleoside-triphosphate reductase (UTP) (flavodoxin) (RNTR4c2)
   2 Flavodoxin reduced + 2 H+ + UTP => DUTP + 2 Flavodoxin semi oxidized + H2O  (cytosol)
   Genes: (fldA [ECB_00641] and fpr [ECB_03809] and nrdD [ECB_04106] and nrdG [ECB_04105]) or (fldB [ECB_02727] and fpr [ECB_03809] and nrdD [ECB_04106] and nrdG [ECB_04105]) or (fldA [ECB_00641] and nrdD [ECB_04106]) or (fldB [ECB_02727] and nrdD [ECB_04106])

95. 5'-nucleotidase (XMP) (NTD10pp), EC 3.1.3.5
   H2O + Xanthosine 5'-phosphate => Phosphate + Xanthosine  (periplasm)
   Genes: ushA [ECB_00431] or aphA [ECB_03927]

96. 5'-nucleotidase (IMP) (NTD11pp), EC 3.1.3.5, 3.1.3.99
   H2O + IMP => Inosine + Phosphate  (periplasm)
   Genes: ushA [ECB_00431] or aphA [ECB_03927]

97. 5'-nucleotidase (dIMP) (periplasm) (NTD12pp)
   DIMP C10H12N4O7P + H2O => Deoxyinosine + Phosphate  (periplasm)
   Genes: ushA [ECB_00431] or aphA [ECB_03927]

98. 5'-nucleotidase (dUMP) (NTD1pp), EC 3.1.3.5, 3.1.3.89
   DUMP + H2O => Deoxyuridine + Phosphate  (periplasm)
   Genes: ushA [ECB_00431] or aphA [ECB_03927]

99. 5'-nucleotidase (UMP) (NTD2pp), EC 3.1.3.5
   H2O + UMP => Phosphate + Uridine  (periplasm)
   Genes: ushA [ECB_00431] or aphA [ECB_03927]

100. 5'-nucleotidase (dCMP) (NTD3pp), EC 3.1.3.5, 3.1.3.89
   DCMP + H2O => Deoxycytidine + Phosphate  (periplasm)
   Genes: ushA [ECB_00431] or aphA [ECB_03927]

101. 5'-nucleotidase (CMP) (NTD4), EC 3.1.3.5, 3.1.3.91
   CMP + H2O => Cytidine + Phosphate  (cytosol)
   Genes: surE [ECB_02594]

102. Cytidine deaminase (CYTD), EC 3.5.4.5
   Cytidine + H2O + H+ => Ammonium + Uridine  (cytosol)
   Genes: cdd [ECB_02072]

103. Cytidine kinase (GTP) (CYTDK2), EC 2.7.1.48, 2.7.1.213
   Cytidine + GTP => CMP + GDP + H+  (cytosol)
   Genes: udk [ECB_01972]

104. 5'-nucleotidase (CMP) (NTD4pp), EC 3.1.3.5, 3.1.3.91
   CMP + H2O => Cytidine + Phosphate  (periplasm)
   Genes: ushA [ECB_00431] or aphA [ECB_03927]

105. Nicotinate-nucleotide adenylyltransferase (NNATr), EC 2.7.7.18, 2.7.7.1
   ATP + H+ + Nicotinate D-ribonucleotide <=> Deamino-NAD+ + Diphosphate  (cytosol)
   Genes: nadD [ECB_00608]

106. 5'-nucleotidase (dTMP) (NTD5pp), EC 3.1.3.35, 3.1.3.89, 3.1.3.5
   DTMP + H2O => Phosphate + Thymidine  (periplasm)
   Genes: ushA [ECB_00431] or aphA [ECB_03927]

107. 5'-nucleotidase (dAMP) (NTD6pp), EC 3.1.3.5, 3.1.3.89
   DAMP + H2O => Deoxyadenosine + Phosphate  (periplasm)
   Genes: ushA [ECB_00431] or aphA [ECB_03927]

108. 5'-nucleotidase (AMP) (NTD7), EC 3.1.3.5
   AMP + H2O => Adenosine + Phosphate  (cytosol)
   Genes: surE [ECB_02594]

109. Adenosine deaminase (ADA), EC 3.5.4.4
   Adenosine + H2O + H+ => Inosine + Ammonium  (cytosol)
   Genes: add [ECB_01592]

110. Adenosine kinase (ADNK1), EC 2.7.1.74, 2.7.1.20
   Adenosine + ATP => ADP + AMP + H+  (cytosol)
   Genes: adk [ECB_00425]

111. 5'-nucleotidase (AMP) (NTD7pp), EC 3.1.3.5
   AMP + H2O => Adenosine + Phosphate  (periplasm)
   Genes: ushA [ECB_00431] or aphA [ECB_03927]

112. 5'-nucleotidase (dGMP) (NTD8pp), EC 3.1.3.5, 3.1.3.89
   DGMP + H2O => Deoxyguanosine + Phosphate  (periplasm)
   Genes: ushA [ECB_00431] or aphA [ECB_03927]

113. 5'-nucleotidase (GMP) (NTD9pp), EC 3.1.3.5
   GMP + H2O => Guanosine + Phosphate  (periplasm)
   Genes: ushA [ECB_00431] or aphA [ECB_03927]

114. Nucleoside-triphosphatase (GTP) (NTP3), EC 3.6.1.5, 3.6.5.5, 3.6.1.15, 3.6.5.3, 3.6.5.1, 3.6.5.2, 3.6.5.6, 3.6.5.4
   GTP + H2O => GDP + H+ + Phosphate  (cytosol)
   Genes: yjeQ [ECB_04031]

115. Nucleoside-triphosphatase (GTP) (periplasm) (NTP3pp), EC 3.6.1.5, 3.6.5.5, 3.6.1.15, 3.6.5.3, 3.6.5.1, 3.6.5.2, 3.6.5.6, 3.6.5.4
   GTP + H2O => GDP + H+ + Phosphate  (periplasm)
   Genes: appA [ECB_00983]

116. Nucleoside triphosphate pyrophosphorylase (gtp) (NTPP2), EC 3.6.1.8, 3.6.1.-, 3.6.1.9
   GTP + H2O => GMP + H+ + Diphosphate  (cytosol)
   Genes: mutT [ECB_00100] or mazG [ECB_02626]

117. Nucleoside triphosphate pyrophosphorylase (atp) (NTPP6), EC 3.6.1.8, 3.6.1.9
   ATP + H2O => AMP + H+ + Diphosphate  (cytosol)
   Genes: mazG [ECB_02626]

118. Nucleoside triphosphate tripolyhydrolase (NTPTP2)
   GTP + H2O => Guanosine + Inorganic triphosphate  (cytosol)
   Genes: dgt [ECB_00159]

119. Ribonucleoside-diphosphate reductase (ADP) (RNDR1), EC 1.17.4.1
   ADP + Reduced thioredoxin => DADP + H2O + Oxidized thioredoxin  (cytosol)
   Genes: ((nrdA [ECB_02160] and nrdB [ECB_02161]) and trxC [ECB_02476]) or ((nrdA [ECB_02160] and nrdB [ECB_02161]) and trxA [ECB_03659])

120. Deoxyadenylate kinase (DADK_copy1), EC 2.7.4.11, 2.7.4.13, 2.7.4.3
   ATP + DAMP <=> ADP + DADP  (cytosol)
   Genes: adk [ECB_00425]

121. Nucleoside-diphosphate kinase (ATP:dADP) (NDPK8), EC 2.7.4.6
   ATP + DADP <=> ADP + DATP  (cytosol)
   Genes: adk [ECB_00425] or ndk [ECB_02410]

122. DATP amine hydrolysis (spontaneous) (DATPHs)
   DATP + H2O + H+ => DITP(4-) + Ammonium  (cytosol)
   Genes: none (spontaneous)

123. Nucleoside-triphosphatase (dITP) (NTP11)
   DITP(4-) + H2O => DIDP; 2'-deoxyinosine-5'-diphosphate(3-) + H+ + Phosphate  (cytosol)
   Genes: yjjX [ECB_04270]

124. Nucleoside triphosphate pyrophosphorylase (ditp) (NTPP10), EC 3.6.1.66, 3.6.1.-
   DITP(4-) + H2O => DIMP C10H12N4O7P + H+ + Diphosphate  (cytosol)
   Genes: yggV [ECB_02784]

125. 5'-nucleotidase (dIMP) (NTD12)
   DIMP C10H12N4O7P + H2O => Deoxyinosine + Phosphate  (cytosol)
   Genes: yfbR [ECB_02216] or surE [ECB_02594]

126. Nucleoside triphosphate pyrophosphorylase (datp) (NTPP5), EC 3.6.1.19, 3.6.1.9
   DATP + H2O => DAMP + H+ + Diphosphate  (cytosol)
   Genes: mazG [ECB_02626] or ntpA [ECB_01836]

127. 5'-nucleotidase (dAMP) (NTD6), EC 3.1.3.5, 3.1.3.89
   DAMP + H2O => Deoxyadenosine + Phosphate  (cytosol)
   Genes: yfbR [ECB_02216] or surE [ECB_02594]

128. Deoxyadenosine deaminase (DADA), EC 3.5.4.4
   Deoxyadenosine + H2O + H+ => Deoxyinosine + Ammonium  (cytosol)
   Genes: add [ECB_01592]

129. Ribonucleoside-diphosphate reductase (ADP) (glutaredoxin) (RNDR1b)
   ADP + Glutaredoxin (reduced) => DADP + Glutaredoxin (oxidized) + H2O  (cytosol)
   Genes: (grxB [ECB_01060] and (nrdE [ECB_02531] and nrdF [ECB_02532])) or (grxC [ECB_03468] and (nrdE [ECB_02531] and nrdF [ECB_02532])) or (ydhD [ECB_01624] and (nrdE [ECB_02531] and nrdF [ECB_02532])) or (grxA [ECB_00854] and (nrdE [ECB_02531] and nrdF [ECB_02532]))

130. Ribonucleoside-diphosphate reductase (GDP) (RNDR2), EC 1.17.4.1
   GDP + Reduced thioredoxin => DGDP + H2O + Oxidized thioredoxin  (cytosol)
   Genes: ((nrdA [ECB_02160] and nrdB [ECB_02161]) and trxA [ECB_03659]) or ((nrdA [ECB_02160] and nrdB [ECB_02161]) and trxC [ECB_02476])

131. Deoxyguanylate kinase (dGMP:ATP) (DGK1), EC 2.7.4.13, 2.7.4.12, 2.7.4.8
   ATP + DGMP <=> ADP + DGDP  (cytosol)
   Genes: gmk [ECB_03505]

132. Nucleoside-diphosphate kinase (ATP:dGDP) (NDPK5), EC 2.7.4.6
   ATP + DGDP <=> ADP + DGTP  (cytosol)
   Genes: adk [ECB_00425] or ndk [ECB_02410]

133. Nucleoside triphosphate pyrophosphorylase (dgtp) (NTPP1), EC 3.6.1.-, 3.6.1.19, 3.6.1.9
   DGTP + H2O => DGMP + H+ + Diphosphate  (cytosol)
   Genes: mutT [ECB_00100] or mazG [ECB_02626]

134. 5'-nucleotidase (dGMP) (NTD8), EC 3.1.3.5, 3.1.3.89
   DGMP + H2O => Deoxyguanosine + Phosphate  (cytosol)
   Genes: yfbR [ECB_02216] or surE [ECB_02594]

135. Nucleoside triphosphate tripolyhydrolase (NTPTP1), EC 3.1.5.1
   DGTP + H2O => Deoxyguanosine + Inorganic triphosphate  (cytosol)
   Genes: dgt [ECB_00159]

136. Ribonucleoside-diphosphate reductase (GDP) (glutaredoxin) (RNDR2b)
   GDP + Glutaredoxin (reduced) => DGDP + Glutaredoxin (oxidized) + H2O  (cytosol)
   Genes: (grxA [ECB_00854] and (nrdE [ECB_02531] and nrdF [ECB_02532])) or (grxC [ECB_03468] and (nrdE [ECB_02531] and nrdF [ECB_02532])) or (grxB [ECB_01060] and (nrdE [ECB_02531] and nrdF [ECB_02532])) or (ydhD [ECB_01624] and (nrdE [ECB_02531] and nrdF [ECB_02532]))

137. Ribonucleoside-diphosphate reductase (UDP) (RNDR4), EC 1.17.4.1
   Reduced thioredoxin + UDP => DUDP + H2O + Oxidized thioredoxin  (cytosol)
   Genes: ((nrdA [ECB_02160] and nrdB [ECB_02161]) and trxA [ECB_03659]) or ((nrdA [ECB_02160] and nrdB [ECB_02161]) and trxC [ECB_02476])

138. Ribonucleoside-diphosphate reductase (UDP) (glutaredoxin) (RNDR4b)
   Glutaredoxin (reduced) + UDP => DUDP + Glutaredoxin (oxidized) + H2O  (cytosol)
   Genes: (grxA [ECB_00854] and (nrdE [ECB_02531] and nrdF [ECB_02532])) or (grxB [ECB_01060] and (nrdE [ECB_02531] and nrdF [ECB_02532])) or (grxC [ECB_03468] and (nrdE [ECB_02531] and nrdF [ECB_02532])) or (ydhD [ECB_01624] and (nrdE [ECB_02531] and nrdF [ECB_02532]))

139. Ribonucleoside-triphosphate reductase (ATP) (flavodoxin) (RNTR1c2)
   ATP + 2 Flavodoxin reduced + 2 H+ => DATP + 2 Flavodoxin semi oxidized + H2O  (cytosol)
   Genes: (fldA [ECB_00641] and fpr [ECB_03809] and nrdD [ECB_04106] and nrdG [ECB_04105]) or (fldB [ECB_02727] and fpr [ECB_03809] and nrdD [ECB_04106] and nrdG [ECB_04105]) or (fldA [ECB_00641] and nrdD [ECB_04106]) or (fldB [ECB_02727] and nrdD [ECB_04106])

140. Ribonucleoside-triphosphate reductase (GTP) (flavodoxin) (RNTR2c2)
   2 Flavodoxin reduced + GTP + 2 H+ => DGTP + 2 Flavodoxin semi oxidized + H2O  (cytosol)
   Genes: (fldA [ECB_00641] and fpr [ECB_03809] and nrdD [ECB_04106] and nrdG [ECB_04105]) or (fldB [ECB_02727] and fpr [ECB_03809] and nrdD [ECB_04106] and nrdG [ECB_04105]) or (fldA [ECB_00641] and nrdD [ECB_04106]) or (fldB [ECB_02727] and nrdD [ECB_04106])